Reactive Oxygen Species (part 10 of 19)
Homo sapiens, Comparative Toxicogenomics Database, MeSH D017382

- Acetylcysteine inhibits the reaction [[Diethylhexyl Phthalate results in increased reactive oxygen species metabolic process] which results in increased abundance of Reactive Oxygen Species], in HeLa Cells (PMID 33526986)
- Acetylcysteine inhibits the reaction [[di-n-propyldithiocarbamate affects reactive oxygen species metabolic process] which results in increased abundance of Reactive Oxygen Species], in Stomach, Cell Line, Tumor (PMID 32687844)
- Acetylcysteine inhibits the reaction [[discretamine affects reactive oxygen species metabolic process] which results in increased abundance of Reactive Oxygen Species], in Colon, Cell Line, Tumor (PMID 32590070)
- Acetylcysteine inhibits the reaction [[discretamine affects reactive oxygen species metabolic process] which results in increased abundance of Reactive Oxygen Species], in HT29 Cells (PMID 32590070)
- Acetylcysteine inhibits the reaction [[dorsomorphin affects reactive oxygen species metabolic process] which results in increased abundance of Reactive Oxygen Species], in U937 Cells, Intracellular Space (PMID 31900833)
- Acetylcysteine inhibits the reaction [[Endosulfan affects reactive oxygen species metabolic process] which results in increased abundance of Reactive Oxygen Species], in Human Umbilical Vein Endothelial Cells, Intracellular Space (PMID 32044604)
- Acetylcysteine inhibits the reaction [[farrerol affects reactive oxygen species metabolic process] which results in increased abundance of Reactive Oxygen Species], in Lung, Cell Line, Tumor, Intracellular Space (PMID 35833306)
- Acetylcysteine inhibits the reaction [[farrerol affects reactive oxygen species metabolic process] which results in increased abundance of Reactive Oxygen Species], in A549 Cells, Intracellular Space (PMID 35833306)
- Acetylcysteine inhibits the reaction [[fosbretabulin analog affects reactive oxygen species metabolic process] which results in increased abundance of Reactive Oxygen Species], in A549 Cells (PMID 35122754)
- Acetylcysteine inhibits the reaction [[Glycochenodeoxycholic Acid affects reactive oxygen species metabolic process] which results in increased abundance of Reactive Oxygen Species], in Liver, Cell Line (PMID 32439580)
- Acetylcysteine inhibits the reaction [[Glyphosate affects reactive oxygen species metabolic process] which results in increased abundance of Reactive Oxygen Species], in Neurons, Cell Line, Tumor (PMID 31874349)
- Acetylcysteine inhibits the reaction [[Glyphosate affects reactive oxygen species metabolic process] which results in increased abundance of Reactive Oxygen Species], in Kidney Tubules, Proximal, Cell Line (PMID 30907447)
- Acetylcysteine inhibits the reaction [[Hemocyanins affects reactive oxygen species metabolic process] which results in increased abundance of Reactive Oxygen Species], in HeLa Cells (PMID 33630204)
- Acetylcysteine inhibits the reaction [[Hydrogen Peroxide affects reactive oxygen species metabolic process] which results in increased abundance of Reactive Oxygen Species], in Retinal Ganglion Cells, Cell Line, Transformed, Intracellular Space (PMID 32980322)
- Acetylcysteine inhibits the reaction [[Hydrogen Peroxide affects reactive oxygen species metabolic process] which results in increased abundance of Reactive Oxygen Species], in Human Umbilical Vein Endothelial Cells (PMID 33131013)
- Acetylcysteine inhibits the reaction [[Hydrogen Peroxide affects reactive oxygen species metabolic process] which results in increased abundance of Reactive Oxygen Species], in HEK293 Cells (PMID 33360347)
- Acetylcysteine inhibits the reaction [[Hydrogen Peroxide affects reactive oxygen species metabolic process] which results in increased abundance of Reactive Oxygen Species], in Ureter, Cell Line, Intracellular Space (PMID 35279910)
- Acetylcysteine inhibits the reaction [[Hydrogen Peroxide affects reactive oxygen species metabolic process] which results in increased abundance of Reactive Oxygen Species], in Blood, Cell Line, Tumor (PMID 38042493)
- Acetylcysteine inhibits the reaction [[hydroquinone affects reactive oxygen species metabolic process] which results in increased abundance of Reactive Oxygen Species], in K562 Cells, Intracellular Space (PMID 24709103)
- Acetylcysteine inhibits the reaction [[hydroquinone affects reactive oxygen species metabolic process] which results in increased abundance of Reactive Oxygen Species], in HEK293 Cells (PMID 23940045)
- Acetylcysteine inhibits the reaction [[[hydroquinone co-treated with WEHI-539] affects reactive oxygen species metabolic process] which results in increased abundance of Reactive Oxygen Species], in U937 Cells (PMID 35561756)
- Acetylcysteine inhibits the reaction [[Imatinib Mesylate affects reactive oxygen species metabolic process] which results in increased abundance of Reactive Oxygen Species], in Hep G2 Cells (PMID 35190838)
- Acetylcysteine inhibits the reaction [[indole-3-carbinol affects reactive oxygen species metabolic process] which results in increased abundance of Reactive Oxygen Species], in Lung, Cell Line, Tumor (PMID 33118390)
- Acetylcysteine inhibits the reaction [[indole-3-carbinol results in increased reactive oxygen species metabolic process] which results in increased abundance of Reactive Oxygen Species], in Colon, Cell Line, Tumor, Intracellular Space (PMID 34085558)
- Acetylcysteine inhibits the reaction [[isoliensinine affects reactive oxygen species metabolic process] which results in increased abundance of Reactive Oxygen Species], in Breast, Cell Line, Tumor (PMID 26219228)
- Acetylcysteine inhibits the reaction [isoliensinine promotes the reaction [[Cisplatin affects reactive oxygen species metabolic process] which results in increased abundance of Reactive Oxygen Species]], in Intestine, Large, Cell Line, Tumor, Intracellular Space (PMID 31255669)
- Acetylcysteine inhibits the reaction [[lactucin results in increased reactive oxygen species metabolic process] which results in increased abundance of Reactive Oxygen Species], in Kidney, Cell Line, Tumor, Intracellular Space (PMID 34302634)
- Acetylcysteine inhibits the reaction [Lipopolysaccharides promotes the reaction [[Acrolein affects reactive oxygen species metabolic process] which results in increased abundance of Reactive Oxygen Species]], in Human Umbilical Vein Endothelial Cells, Intracellular Space (PMID 36055550)
- Acetylcysteine inhibits the reaction [[mephedrone affects reactive oxygen species metabolic process] which results in increased abundance of Reactive Oxygen Species], in Neurons, Cell Line, Tumor, Intracellular Space (PMID 32382956)
- Acetylcysteine inhibits the reaction [[naringin results in increased reactive oxygen species metabolic process] which results in increased abundance of Reactive Oxygen Species], in Epithelial Cells, Cell Line, Tumor, Intracellular Space (PMID 39056589)
- Acetylcysteine inhibits the reaction [neferine promotes the reaction [[Cisplatin affects reactive oxygen species metabolic process] which results in increased abundance of Reactive Oxygen Species]], in Intestine, Large, Cell Line, Tumor, Intracellular Space (PMID 31255669)
- Acetylcysteine inhibits the reaction [[[nickel chloride results in increased abundance of Nickel] which affects reactive oxygen species metabolic process] which results in increased abundance of Reactive Oxygen Species], in Bronchi, Epithelial Cells, Cell Line, Intracellular Space (PMID 31943712)
- Acetylcysteine inhibits the reaction [[Nicotine affects reactive oxygen species metabolic process] which results in increased abundance of Reactive Oxygen Species], in Hep G2 Cells (PMID 34171359)
- Acetylcysteine inhibits the reaction [[Nicotine affects reactive oxygen species metabolic process] which results in increased abundance of Reactive Oxygen Species], in Stomach, Cell Line, Tumor (PMID 34890707)
- Acetylcysteine inhibits the reaction [[oxophenylarsine results in increased reactive oxygen species metabolic process] which results in increased abundance of Reactive Oxygen Species], in HaCaT Cells (PMID 38865859)
- Acetylcysteine inhibits the reaction [[Oxygen deficiency affects reactive oxygen species metabolic process] which results in increased abundance of Reactive Oxygen Species], in Human Umbilical Vein Endothelial Cells, Intracellular Space (PMID 26906511)
- Acetylcysteine inhibits the reaction [[Paraquat affects reactive oxygen species metabolic process] which results in increased abundance of Reactive Oxygen Species], in A549 Cells (PMID 33592258)
- Acetylcysteine inhibits the reaction [[Particulate Matter affects reactive oxygen species metabolic process] which results in increased abundance of Reactive Oxygen Species], in Embryonic Stem Cells, Cell Line, Intracellular Space (PMID 32745510)
- Acetylcysteine inhibits the reaction [[phytosphingosine affects reactive oxygen species metabolic process] which results in increased abundance of Reactive Oxygen Species], in A549 Cells, Intracellular Space (PMID 37956922)
- Acetylcysteine inhibits the reaction [[piperlongumine affects reactive oxygen species metabolic process] which results in increased abundance of Reactive Oxygen Species], in Esophagus, Cell Line, Tumor (PMID 38242274)
- Acetylcysteine inhibits the reaction [[remdesivir affects reactive oxygen species metabolic process] which results in increased abundance of Reactive Oxygen Species], in Ovary, Cell Line, Tumor, Intracellular Space (PMID 35417658)
- Acetylcysteine inhibits the reaction [[Rotenone affects reactive oxygen species metabolic process] which results in increased abundance of Reactive Oxygen Species], in Placenta, Cell Line, Tumor, Trophoblasts, Intracellular Space (PMID 32092105)
- Acetylcysteine inhibits the reaction [[saikosaponin D affects reactive oxygen species metabolic process] which results in increased abundance of Reactive Oxygen Species], in A549 Cells, Intracellular Space (PMID 37393521)
- Acetylcysteine inhibits the reaction [[saikosaponin D affects reactive oxygen species metabolic process] which results in increased abundance of Reactive Oxygen Species], in Lung, Epithelial Cells, Cell Line, Tumor, Intracellular Space (PMID 37393521)
- Acetylcysteine inhibits the reaction [[semilicoisoflavone B results in increased reactive oxygen species metabolic process] which results in increased abundance of Reactive Oxygen Species], in Mouth, Cell Line, Tumor (PMID 36901935)
- Acetylcysteine inhibits the reaction [[sodium arsenite affects reactive oxygen species metabolic process] which results in increased abundance of Reactive Oxygen Species], in Liver, Cell Line, Intracellular Space (PMID 32506763)
- Acetylcysteine inhibits the reaction [[sodium arsenite affects reactive oxygen species metabolic process] which results in increased abundance of Reactive Oxygen Species], in HaCaT Cells, Intracellular Space (PMID 31004932)
- Acetylcysteine inhibits the reaction [[sodium arsenite affects reactive oxygen species metabolic process] which results in increased abundance of Reactive Oxygen Species], in HEK293 Cells (PMID 33360347)
- Acetylcysteine inhibits the reaction [[sodium arsenite affects reactive oxygen species metabolic process] which results in increased abundance of Reactive Oxygen Species], in Lung, Cell Line, Tumor (PMID 34861471)
- Acetylcysteine inhibits the reaction [[Soot affects reactive oxygen species metabolic process] which results in increased abundance of Reactive Oxygen Species], in Bronchi, Epithelial Cells, Cell Line, Transformed (PMID 21626191)
- Acetylcysteine inhibits the reaction [[surfactin peptide results in increased reactive oxygen species metabolic process] which results in increased abundance of Reactive Oxygen Species], in Osteoblasts, Cell Line, Tumor (PMID 34850538)
- Acetylcysteine inhibits the reaction [[tert-Butylhydroperoxide affects reactive oxygen species metabolic process] which results in increased abundance of Reactive Oxygen Species], in HaCaT Cells (PMID 31518892)
- Acetylcysteine inhibits the reaction [[thymoquinone affects reactive oxygen species metabolic process] which results in increased abundance of Reactive Oxygen Species], in Melanocytes, Cell Line, Tumor, Intracellular Space (PMID 34627931)
- Acetylcysteine inhibits the reaction [[toxoflavin results in increased reactive oxygen species metabolic process] which results in increased abundance of Reactive Oxygen Species] (PMID 35840659)
- Acetylcysteine inhibits the reaction [[Trabectedin affects reactive oxygen species metabolic process] which results in increased abundance of Reactive Oxygen Species], in A549 Cells (PMID 36396105)
- Acetylcysteine inhibits the reaction [[[Tretinoin co-treated with Arsenic Trioxide] results in increased reactive oxygen species metabolic process] which results in increased abundance of Reactive Oxygen Species], in Blood, Cell Line, Tumor (PMID 37446117)
- Acetylcysteine inhibits the reaction [[Trichloroethylene affects reactive oxygen species metabolic process] which results in increased abundance of Reactive Oxygen Species], in Hepatocytes, Cells, Cultured (PMID 29722447)
- Acetylcysteine inhibits the reaction [[triflumuron affects reactive oxygen species metabolic process] which results in increased abundance of Reactive Oxygen Species], in HCT116 Cells (PMID 32312157)
- Acetylcysteine inhibits the reaction [[tri-o-cresyl phosphate affects reactive oxygen species metabolic process] which results in increased abundance of Reactive Oxygen Species], in Neurons, Cell Line, Tumor (PMID 33617914)
- Acetylcysteine inhibits the reaction [[tris(1,3-dichloro-2-propyl)phosphate affects reactive oxygen species metabolic process] which results in increased abundance of Reactive Oxygen Species], in Neurons, Cell Line, Tumor (PMID 28025121)
- Acetylcysteine inhibits the reaction [[tubocapsenolide A affects reactive oxygen species metabolic process] which results in increased abundance of Reactive Oxygen Species], in Breast, Cell Line, Tumor, Intracellular Space (PMID 18442981)
- Acetylcysteine inhibits the reaction [[Valproic Acid affects reactive oxygen species metabolic process] which results in increased abundance of Reactive Oxygen Species], in Hepatocytes, Cell Line (PMID 33007364)
- Acetylcysteine inhibits the reaction [[WEHI-539 affects reactive oxygen species metabolic process] which results in increased abundance of Reactive Oxygen Species], in U937 Cells (PMID 35561756)
- Acetylcysteine inhibits the reaction [[wogonin affects reactive oxygen species metabolic process] which results in increased abundance of Reactive Oxygen Species], in Breast, Cell Line, Tumor (PMID 32671444)
- Acetylcysteine inhibits the reaction [[WZ35 compound affects reactive oxygen species metabolic process] which results in increased abundance of Reactive Oxygen Species], in Stomach, Cell Line, Tumor, Intracellular Space (PMID 31958483)
- [Acetylcysteine results in increased reactive oxygen species metabolic process] inhibits the reaction [1,4-cyclohexanedimethanol results in increased abundance of Reactive Oxygen Species], in Precursor Cells, B-Lymphoid, Cell Line, Tumor (PMID 32023790)
- [Acetylcysteine results in increased reactive oxygen species metabolic process] inhibits the reaction [bisphenol A results in increased abundance of Reactive Oxygen Species], in Precursor Cells, B-Lymphoid, Cell Line, Tumor (PMID 32023790)
- [Acetylcysteine results in increased reactive oxygen species metabolic process] inhibits the reaction [bisphenol F results in increased abundance of Reactive Oxygen Species], in Precursor Cells, B-Lymphoid, Cell Line, Tumor (PMID 32023790)
- [Acetylcysteine results in increased reactive oxygen species metabolic process] inhibits the reaction [bisphenol S results in increased abundance of Reactive Oxygen Species], in Precursor Cells, B-Lymphoid, Cell Line, Tumor (PMID 32023790)
- [Acetylcysteine results in increased reactive oxygen species metabolic process] inhibits the reaction [dimethyl 4-phthalate results in increased abundance of Reactive Oxygen Species], in Precursor Cells, B-Lymphoid, Cell Line, Tumor (PMID 32023790)
- [Acetylcysteine results in increased reactive oxygen species metabolic process] inhibits the reaction [Soot results in increased abundance of Reactive Oxygen Species], in A549 Cells (PMID 33772346)
- [Acetylcysteine results in increased reactive oxygen species metabolic process] inhibits the reaction [terephthalic acid results in increased abundance of Reactive Oxygen Species], in Precursor Cells, B-Lymphoid, Cell Line, Tumor (PMID 32023790)
- [Acetylcysteine results in increased reactive oxygen species metabolic process] which results in decreased abundance of Reactive Oxygen Species, in Kidney, Epithelial Cells, Cell Line, Tumor (PMID 30004155)
- [Acetylcysteine results in increased reactive oxygen species metabolic process] which results in decreased abundance of Reactive Oxygen Species, in Liver, Hepatocytes, Cell Line, Tumor (PMID 32942007)
- [Acetylcysteine results in increased reactive oxygen species metabolic process] which results in decreased abundance of Reactive Oxygen Species, in Turbinates, Nasal Mucosa, Epithelial Cells, Cells, Cultured (PMID 32687961)
- [Acetylcysteine results in increased reactive oxygen species metabolic process] which results in decreased abundance of Reactive Oxygen Species, in Precursor Cells, B-Lymphoid, Cell Line, Tumor (PMID 32023790)
- [Acetylcysteine results in increased reactive oxygen species metabolic process] which results in decreased abundance of Reactive Oxygen Species, in A549 Cells (PMID 35689653)
- [Aconitine affects reactive oxygen species metabolic process] which results in increased abundance of Reactive Oxygen Species, in Myocytes, Cardiac, Cell Line, Mitochondria (PMID 32234357)
- [Aconitine affects reactive oxygen species metabolic process] which results in increased abundance of Reactive Oxygen Species, in Neurons, Cell Line, Tumor (PMID 33945864)
- [Acrolein affects reactive oxygen species metabolic process] which results in increased abundance of Reactive Oxygen Species, in Cornea, Stromal Cells, Fibroblasts, Cells, Cultured, Intracellular Space (PMID 33421550)
- [Acrolein affects reactive oxygen species metabolic process] which results in increased abundance of Reactive Oxygen Species, in Bronchi, Epithelial Cells, Cell Line (PMID 34958888)
- [Acrolein affects reactive oxygen species metabolic process] which results in increased abundance of Reactive Oxygen Species, in Human Umbilical Vein Endothelial Cells, Intracellular Space (PMID 36055550)
- [Acrolein affects reactive oxygen species metabolic process] which results in increased abundance of Reactive Oxygen Species, in Human Umbilical Vein Endothelial Cells, Cell Line, Transformed (PMID 34238121)
- Acrolein promotes the reaction [[Lipopolysaccharides affects reactive oxygen species metabolic process] which results in increased abundance of Reactive Oxygen Species], in Human Umbilical Vein Endothelial Cells, Intracellular Space (PMID 36055550)
- ACSL4 protein affects the reaction [[sodium arsenite affects reactive oxygen species metabolic process] which results in increased abundance of Reactive Oxygen Species], in Fetus, Hepatocytes, Cell Line (PMID 32593899)
- [[Adenosine Triphosphate co-treated with [sodium arsenite results in increased abundance of arsenite]] affects reactive oxygen species metabolic process] which results in increased abundance of Reactive Oxygen Species, in HeLa Cells, Mitochondria (PMID 34453993)
- [[Adenosine Triphosphate co-treated with [sodium arsenite results in increased abundance of arsenite]] affects reactive oxygen species metabolic process] which results in increased abundance of Reactive Oxygen Species, in U937 Cells, Mitochondria (PMID 34453993)
- ADM2 protein inhibits the reaction [[Amiodarone affects reactive oxygen species metabolic process] which results in increased abundance of Reactive Oxygen Species], in Human Umbilical Vein Endothelial Cells (PMID 34434487)
- [Aflatoxin B1 affects reactive oxygen species metabolic process] which results in decreased abundance of Reactive Oxygen Species, in Neurons, Cell Line, Tumor (PMID 34748853)
- [Aflatoxin B1 affects reactive oxygen species metabolic process] which results in increased abundance of Reactive Oxygen Species, in Caco-2 Cells (PMID 32106047)
- [Aflatoxin B1 affects reactive oxygen species metabolic process] which results in increased abundance of Reactive Oxygen Species, in Fetus, Hepatocytes, Cell Line, Transformed (PMID 32607778)
- [Aflatoxin B1 affects reactive oxygen species metabolic process] which results in increased abundance of Reactive Oxygen Species, in Hepatocytes, Cell Line, Transformed (PMID 34396909)
- Agmatine inhibits the reaction [[Palmitic Acid affects reactive oxygen species metabolic process] which results in increased abundance of Reactive Oxygen Species], in Microvessels, Endothelial Cells, Cell Line, Mitochondria (PMID 35747990)
- [AGT protein modified form results in increased reactive oxygen species metabolic process] which results in increased abundance of Reactive Oxygen Species, in Human Umbilical Vein Endothelial Cells (PMID 31957488)
- AHR protein affects the reaction [[Benzo(a)pyrene affects reactive oxygen species metabolic process] which results in increased abundance of Reactive Oxygen Species], in Lung, Epithelial Cells, Cell Line, Mitochondria (PMID 33421718)
- [[Air Pollutants results in increased abundance of Particulate Matter] which affects reactive oxygen species metabolic process] which results in decreased abundance of Reactive Oxygen Species, in A549 Cells, Extracellular Fluid (PMID 33007542)
- [[Air Pollutants results in increased abundance of Particulate Matter] which results in increased reactive oxygen species metabolic process] which results in increased abundance of Reactive Oxygen Species, in Bronchi, Epithelial Cells, Cell Line (PMID 35795853)
- AL 8810 inhibits the reaction [fluprostenol inhibits the reaction [[Oxidopamine affects reactive oxygen species metabolic process] which results in increased abundance of Reactive Oxygen Species]], in Neurons, Cell Line, Tumor, Intracellular Space (PMID 33486071)
- [Aldosterone affects reactive oxygen species metabolic process] which results in increased abundance of Reactive Oxygen Species, in Human Umbilical Vein Endothelial Cells, Intracellular Space (PMID 28214884)
- alizarin inhibits the reaction [[Benzo(a)pyrene affects reactive oxygen species metabolic process] which results in increased abundance of Reactive Oxygen Species], in Lung, Epithelial Cells, Cell Line, Mitochondria (PMID 33421718)
- alizarin inhibits the reaction [[Benzo(a)pyrene affects reactive oxygen species metabolic process] which results in increased abundance of Reactive Oxygen Species], in Lung, Epithelial Cells, Cell Line, Intracellular Space (PMID 37515497)
- [Allethrins affects reactive oxygen species metabolic process] which results in increased abundance of Reactive Oxygen Species, in Neurons, Cell Line, Tumor (PMID 36074087)
- [Allura Red AC Dye results in increased reactive oxygen species metabolic process] which results in increased abundance of Reactive Oxygen Species, in Pancreas, Cell Line, Tumor, Intracellular Space (PMID 36539404)
- allyl sulfide inhibits the reaction [[Valproic Acid affects reactive oxygen species metabolic process] which results in increased abundance of Reactive Oxygen Species], in Hepatocytes, Cell Line (PMID 33007364)
- ALOX5 protein affects the reaction [[N-arachidonoylalanine affects reactive oxygen species metabolic process] which results in increased abundance of Reactive Oxygen Species], in Larynx, Cell Line, Tumor, Intracellular Space (PMID 27411387)
- ALOX5 protein affects the reaction [[synaptamide affects reactive oxygen species metabolic process] which results in increased abundance of Reactive Oxygen Species], in Larynx, Cell Line, Tumor, Intracellular Space (PMID 27411387)
- ALOX5 protein promotes the reaction [[N-arachidonoylalanine affects reactive oxygen species metabolic process] which results in increased abundance of Reactive Oxygen Species], in Hypopharynx, Cell Line, Tumor, Intracellular Space (PMID 27411387)
- ALOX5 protein promotes the reaction [[synaptamide affects reactive oxygen species metabolic process] which results in increased abundance of Reactive Oxygen Species], in Hypopharynx, Cell Line, Tumor, Intracellular Space (PMID 27411387)
- [alpha-pyrrolidinononanophenone analog affects reactive oxygen species metabolic process] which results in increased abundance of Reactive Oxygen Species, in Neurons, Cell Line, Tumor (PMID 38040126)
- alpha-pyrrolidinononanophenone analog inhibits the reaction [[Tretinoin affects reactive oxygen species metabolic process] which results in decreased abundance of Reactive Oxygen Species], in Neurons, Cell Line, Tumor (PMID 38040126)
- alpha-Tocopherol inhibits the reaction [[Hydrogen Peroxide affects reactive oxygen species metabolic process] which results in increased abundance of Reactive Oxygen Species], in HaCaT Cells, Intracellular Space (PMID 36058301)
- [[[aluminum chlorhydrate results in increased abundance of Aluminum] co-treated with [Estradiol co-treated with Tretinoin]] affects reactive oxygen species metabolic process] which results in increased abundance of Reactive Oxygen Species, in Neurons, Cell Line, Tumor (PMID 31945389)
- [[[aluminum chlorhydrate results in increased abundance of Aluminum] which co-treated with Tretinoin] affects reactive oxygen species metabolic process] which results in increased abundance of Reactive Oxygen Species, in Neurons, Cell Line, Tumor (PMID 31945389)
- [[Aluminum Chloride co-treated with Hydrogen Peroxide] affects reactive oxygen species metabolic process] which results in increased abundance of Reactive Oxygen Species, in Neurons, Cell Line, Tumor (PMID 34774662)
- [Aluminum Chloride results in increased reactive oxygen species metabolic process] which results in increased abundance of Reactive Oxygen Species, in Osteoblasts, Cell Line, Intracellular Space (PMID 36154299)
- [Aluminum Hydroxide affects reactive oxygen species metabolic process] which results in increased abundance of Reactive Oxygen Species, in Cell Line, Tumor (PMID 39275926)
- [Aluminum Hydroxide affects reactive oxygen species metabolic process] which results in increased abundance of Reactive Oxygen Species, in Cell Line, Tumor, Neurons (PMID 39275926)
- [Aluminum Hydroxide results in increased reactive oxygen species metabolic process] which results in increased abundance of Reactive Oxygen Species, in Neurons, Cell Line, Tumor, Intracellular Space (PMID 36411272)
- alvocidib inhibits the reaction [[Benzo(a)pyrene affects reactive oxygen species metabolic process] which results in increased abundance of Reactive Oxygen Species], in Lung, Epithelial Cells, Cell Line, Intracellular Space (PMID 37515497)
- AM 251 inhibits the reaction [[arachidonyl-2-chloroethylamide affects reactive oxygen species metabolic process] which results in increased abundance of Reactive Oxygen Species], in Lung, Macrophages, Cells, Cultured (PMID 26467187)
- [Amantadine affects reactive oxygen species metabolic process] which results in decreased abundance of Reactive Oxygen Species, in Neurons, Cell Line, Tumor (PMID 34748853)
- [aminomethylphosphonic acid (AMPA) affects reactive oxygen species metabolic process] which results in increased abundance of Reactive Oxygen Species, in Neurons, Cell Line, Tumor (PMID 31874349)
- [Amiodarone affects reactive oxygen species metabolic process] which results in increased abundance of Reactive Oxygen Species, in Hep G2 Cells (PMID 35156134)
- [Amiodarone affects reactive oxygen species metabolic process] which results in increased abundance of Reactive Oxygen Species, in Hepatocytes, Cells, Cultured (PMID 35156134)
- [Amiodarone affects reactive oxygen species metabolic process] which results in increased abundance of Reactive Oxygen Species, in Human Umbilical Vein Endothelial Cells (PMID 34434487)
- [Amitriptyline affects reactive oxygen species metabolic process] which results in increased abundance of Reactive Oxygen Species, in A549 Cells (PMID 36460226)
- [Amitriptyline affects reactive oxygen species metabolic process] which results in increased abundance of Reactive Oxygen Species, in HT29 Cells (PMID 36460226)
- [[Amitriptyline co-treated with Paroxetine] affects reactive oxygen species metabolic process] which results in increased abundance of Reactive Oxygen Species, in A549 Cells (PMID 36460226)
- [[Amitriptyline co-treated with Paroxetine] affects reactive oxygen species metabolic process] which results in increased abundance of Reactive Oxygen Species, in HT29 Cells (PMID 36460226)
- [amyloid beta-protein (1-40) affects reactive oxygen species metabolic process] which results in increased abundance of Reactive Oxygen Species, in Neurons, Cell Line, Tumor, Mitochondria (PMID 35300571)
- [[amyloid beta-protein (1-40) co-treated with Lead] results in increased reactive oxygen species metabolic process] which results in increased abundance of Reactive Oxygen Species, in Microglia, Cell Line, Transformed, Intracellular Space (PMID 38700421)
- [amyloid beta-protein (25-35) affects reactive oxygen species metabolic process] which results in increased abundance of Reactive Oxygen Species, in Neurons, Cell Line, Tumor, Intracellular Space (PMID 33617922)
